MNXR150071: cobalt-precorrin-6B methylase

Reaction: S-adenosyl-L-homocysteine (MNXM1102167) + CO2 (MNXM13) + Co-precorrin-7 (MNXM47444) = S-adenosyl-L-methionine (MNXM1363767) + cobalt-precorrin-6B (MNXM733198)
Mass and charge balanced.
Compounds:
- S-adenosyl-L-homocysteine (MNXM1102167; chebi:57856), C14H20N6O5S, charge 0, SMILES NC1=NC=NC2=C1N=CN2[C@@H]1O[C@H](CSCC[C@H]([NH3+])C(=O)[O-])[C@@H](O)[C@H]1O
- CO2 (MNXM13; chebi:16526), CO2, charge 0, SMILES O=C=O
- Co-precorrin-7 (MNXM47444; chebi:70791), C44H50CoN4O14, charge -6, SMILES CC1=C(CCC(=O)[O-])C2=[N+]3[C@@]1(C)CC1=C(CCC(=O)[O-])[C@](C)(CC(=O)[O-])C4=[N+]1[Co-2]31N3C(=C4)[C@@H](CCC(=O)[O-])[C@](C)(CC(=O)[O-])[C@]3(C)[C@H]3[C@H](CC(=O)[O-])[C@@](C)(CCC(=O)[O-])C(=[N+]31)C2C
- S-adenosyl-L-methionine (MNXM1363767; chebi:59789), C15H23N6O5S, charge 1, SMILES C[S+](CC[C@H]([NH3+])C(=O)[O-])C[C@H]1O[C@@H](N2C=NC3=C2N=CN=C3N)[C@H](O)[C@@H]1O
- cobalt-precorrin-6B (MNXM733198; metacycM:CPD-9044), C44H47CoN4O16, charge -7, SMILES C[C@]1(CC(=O)[O-])C(CCC(=O)[O-])=C2C[C@@]3(C)C(CC(=O)[O-])=C(CCC(=O)[O-])C4=[N+]3[Co-2]35N6C(=CC1=[N+]23)[C@@H](CCC(=O)[O-])[C@](C)(CC(=O)[O-])[C@]6(C)[C@H]1[C@H](CC(=O)[O-])[C@@](C)(CCC(=O)[O-])C(=[N+]15)C4
EC numbers: 2.1.1.196 (cobalt-precorrin-6B (C(15))-methyltransferase [decarboxylating])

The same reaction in each source database:
- MetaCyc RXN-8766 (cobalt-precorrin-6B methylase): S-adenosyl-L-methionine + cobalt-precorrin-6B + H+ => cobalt-precorrin-7 + S-adenosyl-L-homocysteine + CO2
